The resolution of the enumeration problem
Enumerating metabolic pathways for the production of heterologous target chemicals in chassis organisms. Pablo Carbonell, et al. BMC Syst Biol. 2012;6:10-10. PMC3311073, F3

The resolution of the enumeration problem. A) The process of enumeration: The hyperpath given by running FindAll on the hypergraph of Figure 2D. This hyperpath is not minimal as can be verified by running Minimize without constraints (i.e. Rf = {∅}). Two minimal hypergraphs connect v8 to the source nodes v1, v4: the one containing hyperarcs R4, R7 and the one highlighted in the figure containing only the hyperarcs R3, R4; B) Scheme of resolution of the enumeration problem for biosynthesis of liquiritigenin whose hypergraph is represented in Figure 1. Each node in the scheme corresponds to a call to FindPath and contains the constraint sets Rf and Rn (see left bottom box), and the minimal hyperpath corresponding to the given constraints. FindPath iteratively calls itself, the structure obtained is a rooted tree where each node represents a call to FindPath, and each call is characterized by the sets Rf and Rn. In particular there are no constraints on the pathway searched at the root node, corresponding to the first call to FindPath, this fact is expressed by having empty Rf and Rn. The hyperpath found is R1, R2, R4, R7. For each reaction in the hyperpath, a new call to FindPath is done, this time with the constraints induced by the hyperpath solution of the parent node. Processes that do not return hyperpaths are not followed by calls to children processes, while the processes that return one hyperpath have unconstrained reactions and are followed by as many children processes as unconstrained reactions. The children processes have as set of reactions that cannot belong to the returned pathway Rn' the same as the father augmented by one reaction from the unconstrained set of the hyperpath returned by the father process, while the set of reactions required to belong to the pathway Rf ' is given by the ones of the father augmented by all the reactions preceding the one added to Rn to get Rn'. Consider for instance the process giving as pathway it contains two reactions not in Rf : R5 and R9 so its two children processes have Rn given by R4 ∪ R5 and R4 ∪ R9 and Rf is given by the one of the father: {R1, R2} union once with {∅} and once with R5: the only unconstrained reaction preceding R9 in the pathway .
